KAT2A
Organism: Homo sapiens
Identifier: Q92830
Protein name: Histone acetyltransferase KAT2A

Regulation collected from pathway and interaction resources:
1. TRRAP (Transformation/transcription domain-associated protein) acts on KAT2A [BioGRID, HINT, HPRD, PhosphoPoint, SPIKE; PMID 18418385, 15115762, 35271311, 11931763, 17145710]
2. E2F1 (Transcription factor E2F1) activates KAT2A [BioGRID, HINT, IntAct, SPIKE; PMID 36292703, 20972224, 24502362]
3. CDK4 (Cyclin-dependent kinase 4) activates KAT2A [PhosphoSite, SIGNOR; PMID 24870244, 32827753]
4. CCND1+CDK4 complex activates KAT2A [SIGNOR; PMID 24870244]
5. H2AX (Histone H2AX) activates KAT2A [SPIKE; PMID 20224553]
6. Small molecules without a cited paper, each acts on KAT2A: 259331, 444795, 82146 [CancerDrugsDB]
7. Phosphorylation at Thr272 by CDK4 [PhosphoSite, SIGNOR; PMID 24870244]; CCND1 [SIGNOR; PMID 24870244]
8. Phosphorylation at Ser372 by CDK4 [PhosphoSite, SIGNOR; PMID 24870244]; CCND1 [PhosphoSite, SIGNOR; PMID 24870244]
9. Binding partners, no direction known: ATXN7 [HPRD, SPIKE; PMID 15115762, 17145710]; COMMD1+CUL2+ELOB+ELOC+SOCS1 [SPIKE; PMID 19339690]; CREBBP [HPRD, Wang; PMID 9742083]; EP300 [HPRD, Wang; PMID 9742083]; KAT2A [HINT, Lit-BM-17; PMID 21157427, 22464331, 28002667, 29211711, 30998845, 37040526, 12482983]; NOTCH1 [HPRD, SPIKE, Wang; PMID 10747963]; RELA [HINT, SPIKE; PMID 19339690]; SIRT2 [HPRD, SPIKE; PMID 12887892, 17145710]; TACC2 [HPRD, Lit-BM-17; PMID 14767476]; TADA2A [HINT, HPRD, IntAct, Lit-BM-17; PMID 20508642, 20562830, 33961781, 8972232, 9488450, 12482983, 18838386]; TAF9 [DIP, Wang; PMID 12660246]; XRCC6 [HINT, HPRD, Lit-BM-17, MPPI; PMID 9488450, 9488451]

Intercellular roles and location: extracellular, intracellular, receptor
NetPath pathways: Notch
SignaLink pathways: TGF